iRhto1108C (BioModels MODEL2408140001): Starch and sucrose metabolism
Organism: an unnamed organism
9 reactions and 15 genes.
The model assigns no subsystems; reactions are grouped by the KEGG pathway of their KEGG reaction, so a group may be only a fragment of its pathway.

1. alpha,alpha-trehalase (TREH_v), EC 3.2.1.28
   H2O + trehalose → 2 D-glucose  (vacuole)
   Genes: NTH1,NTH2 [rt0212] or ATH1 [rt0008]

2. exo-1,3-beta-glucan glucohydrase (13BGH_e), EC 3.2.1.39
   (1->3)-beta-D-glucan + H2O → D-glucose  (extracellular)
   Genes: EXG1 [rt5185]

3. trehalose-phosphatase (TRE6PP_c), EC 3.1.3.12
   H2O + alpha,alpha-trehalose 6-phosphate → phosphate + trehalose  (cytoplasm)
   Genes: TPS1 [rt3021] and TPS2 [rt3666]

4. UTP-glucose-1-phosphate uridylyltransferase (GALUi_c), EC 2.7.7.9
   D-glucose 1-phosphate + H+ + UTP ⇌ diphosphate + UDP-D-glucose  (cytoplasm)
   Genes: UGP1 [rt3384]

5. 1,3-beta-glucan synthase (13GS_c), EC 2.4.1.34
   UDP-D-glucose [cytoplasm] → (1->3)-beta-D-glucan [cell envelope] + H+ [cytoplasm] + UDP [cytoplasm]
   Genes: GSC2 [rt7616]

6. UDP-D-glucose 6-dehydrogenase (UDPGD_c), EC 1.1.1.22
   H2O + 2 NAD + UDP-D-glucose → 3 H+ + 2 NADH + UDP-D-glucuronate  (cytoplasm)
   Genes: rt3408

7. UDP-D-glucuronate carboxy-lyase (UDP-D-xylose-forming) (UDPGLDC_c), EC 4.1.1.35
   H+ + UDP-D-glucuronate → CO2 + UDP-D-xylose  (cytoplasm)
   Genes: rt7050

8. cellobiose glucohydrolase (CELLBH_e), EC 3.2.1.21
   cellobiose + H2O → 2 beta-D-Glucose  (extracellular)
   Genes: rt8348 or rt0160 or rt8349 or rt5118 or rt1271

9. alpha-glucosidase (MALT_c), EC 3.2.1.20
   H2O + maltose → 2 D-glucose  (cytoplasm)
   Genes: IMA1,IMA2 [rt0767]

Genes: GSC2, NTH1,NTH2, ATH1, EXG1, TPS1, TPS2, UGP1, rt3408, rt8348, rt0160, rt8349, rt5118, rt1271, rt7050, IMA1,IMA2